Candidate Homo sapiens genes, from OCR of the figure and alias matching: IL1A, TNF, TNFRSF13C, TNFRSF8, TNFRSF18, TNFRSF19, TNFRSF13B, SHC2, GRB2, SOS1, TNFRSF17, SHC3, SOS2, SHC4, MYD88, SOCS2, IRAK1, SOCS3, SOCS4, SOCS6, SOCS7, TRAF1, TRAF2, TRAF3, TRAF4, TRAF5, TRAF6, TRAF7, HRAS, KRAS, NRAS, ECSIT, TRADD, TANK, TAB1, MAP3K7, MAP3K1, PTPN11, MAP3K5, RIPK1, CHUK, IKBKB, IKBKG, IKBKE, TBK1, MAP2K6, TNIK, ZHX2, ARAF, BRAF, RAF1, MAPK13, MAPK14, MAPK1, MAPK3, MAPK11, MAPK12, MAPK8, MAPK9, MAPK10, NFKB1, RELA, RELB, REL, NFKB2, DEFB103B, DEFB103A, NFKBIB, NFKBIE, STAT3, MAP2K1, JUN, JUNB, JUND, CEBPB, TCF4, TCF7L2, LBP, EHHADH, RPSA, ORM1, ORM2, FGA, AHSG, LPAL2, APOA1, APOA2, APOH, HRG, NRG1, SLC48A1, HP, HPX, ITIH2, AGT, AGXT, DLL4, RBP1, ARID4A, RBP2, KDM5A, RIMBP2, CFB, FGG, SAA2, SAA1, SAA3P, FN1, C1S, ITIH3, SOD2, SOD2-OT1, C5, CBLIF, C9

Caption: H5N1 and H1N1 influenza viruses differentially regulate the acute-phase response during infection. The diagrams show transcriptional changes for cytokine signaling pathway molecules in mouse lungs infected with either H5N1 virus () (A), 1918 virus () (B), or seasonal H1N1 virus () (C). Microarray data were background corrected and normalized by LOESS and quantile normalization. Expression values were represented as log2 ratios of infected to respective mock-infected samples, where biological and technical replicates for a given condition were averaged. PathVisio was used for data visualization () of the acute-phase response signaling pathway from IPA (Ingenuity Systems). Official gene symbols are shown. Serum amyloid (Saa2 and Saa3) and serine (or cysteine) peptidase inhibitor (Serpina1d and Serpina3a) represent acute-phase response proteins. Red indicates that the gene expression is increased relative to that for the uninfected reference. Green indicates that the gene expression is lower than that for the uninfected reference. White indicates no change in gene expression, and gray indicates that a molecule was not detected by microarray analysis. inf, infected; d, days postinfection.
Paper: Into the Eye of the Cytokine Storm. Jennifer R. Tisoncik, et al. Microbiol Mol Biol Rev. 2012 Mar;76(1):16-32. PMC3294426, F3a
Pathway figure: Into the Eye of the Cytokine Storm
